Data on one enzyme class from the literature (BRENDA) (part 2 of 2)
Reaction: (S)-reticuline + O2 = (S)-scoulerine + H2O2

Cloning:
- canadine-producing Saccharomyces cerevisiae strain harbors expression cassettes for seven heterologous enzymes: Papaper somniferum norcoclaurine 6-O-methyltransferase (Ps6OMT), Papaver somniferum 3'-hydroxy-N-methylcoclaurine 4'-O-methyltransferase 2 (Ps4'OMT), Papapver somniferum coclaurine N-methyltransferase (PsCNMT), Papaver somniferum berberine bridge enzyme (PsBBE), Thalictrum flavum scoulerine 9-O-methyltransferase (TfS9OMT), Thalictrum flavum canadine synthase (TfCAS), and Arabidopsis thaliana cytochrome P450 reductase 1 (CPR). The expression cassettes for the methyltransferases Ps6OMT, PsCNMT, and Ps4'OMT and the cytochrome P450 reductase CPR were chromosomally integrated, TfS9OMT and TfCAS are expressed from a high-copy plasmid, and PsBBE is expressed from a second high-copy plasmid; Papaver somniferum [Galanie 2015]
- expressed in Escherichia coli BL21; Papaver somniferum [Weid 2004]
- expressed in Komagataella pastoris; Arabidopsis thaliana [Daniel 2015, Daniel 2016]
- expressed in Pichia pastoris strain GS115; Eschscholzia californica [Hori 2016]
- expressed in Spodoptera frugiperda (Sf9); Eschscholzia californica [Weid 2004]
- expressed in Spodoptera frugiperda Sf9 cells; Eschscholzia californica [Kutchan 1995, Kutchan 1994]
- expression in Pichia pastoris; Eschscholzia californica [Wallner 2012, Gaweska 2012]
- expression in Pichia pastoris strain KM71H; Eschscholzia californica [Winkler 2007]
- for co-overexpression with disulfide isomerase in Pichia pastoris cells, for cloning of wild-type BBE, the mutant H104A and mutant H104A-C166A the vector pPICZalpha is used; Eschscholzia californica [Winkler 2009a]
- for expression in Pichia pastoris cells; Eschscholzia californica [Winkler 2009b]
- sense and antisense constructs expressed in root tissue; Eschscholzia californica, Papaver somniferum [Park 2003]

Purification:
- expressed in Sf9 cells; Eschscholzia californica [Kutchan 1994]
- in a two step purification process; Eschscholzia californica [Winkler 2009b]
- Ni Sepharose column chromatography and Superdex 200 gel filtration; Arabidopsis thaliana [Daniel 2016]
- nickel-Sepharose 6 column chromatography and Superdex 200 gel filtration; Arabidopsis thaliana [Daniel 2015]
- the secreted enzymes are purified by gel filtration and anion exchange chromatography; Eschscholzia californica [Winkler 2009a]

Application:
- medicine (a Saccharomyces cerevisiae strain is engineered to express seven heterologous enzymes (Papaper somniferum norcoclaurine 6-O-methyltransferase (Ps6OMT), Papaver somniferum 3'-hydroxy-N-methylcoclaurine 4'-O-methyltransferase 2 (Ps4'OMT), Papapver somniferum coclaurine N-methyltransferase (PsCNMT), Papaver somniferum berberine bridge enzyme (PsBBE), Thalictrum flavum scoulerine 9-O-methyltransferase (TfS9OMT), Thalictrum flavum canadine synthase (TfCAS), and Arabidopsis thaliana cytochrome P450 reductase 1 (CPR)), resulting in protoberberine alkaloid production from a simple benzylisoquinoline alkaloid precursor. A number of strategies are implemented to improve flux through the pathway, including enzyme variant screening, genetic copy number variation, and culture optimization. This leads to an over 70-fold increase in canadine titer up to 1.8 mg/l. Increased canadine titers enable extension of the pathway to produce berberine, a major constituent of several traditional medicines in a microbial host. This strain is viable at pilot scale); Papaver somniferum [Galanie 2015]
- synthesis (heterologous production of berberine and the optimization of the engineered biosynthetic pathway from rac-norlaudanosoline to (S)-canadine in yeast involving the recombinant berberine reductase); Papaver somniferum [Galanie 2015]
- synthesis (substrate tuning by introducing a fluoro moiety at one potential reactive carbon center switches the reaction to the formation of exclusively one regioisomer with perfect enantioselectivity. The formation of 11-hydroxy-functionalized tetrahydroprotoberberines instead of the commonly formed 9-hydroxy-functionalized products from 1,2,3,4-tetrahydroisoquinolines can be successfully promoted); Eschscholzia californica [Resch 2012]

Organic Solvent Stability:
- enzyme tolerates a variety of organic solvents; Eschscholzia californica [Resch 2011]
- toluene reaction can be performed in 70% v/v toluene, allowing a substrate concentration of at least 20 g/l; Eschscholzia californica [Resch 2011]

Temperature Range [°C]:
- 30 50 high conversion rates with this range; Eschscholzia californica [Resch 2011]

pH Range:
- 8 11 high conversion rates with this range; Eschscholzia californica [Resch 2011]

Enzyme: EC 1.21.3.3: reticuline oxidase.
Names used:
- (S)-reticuline oxidase; Eschscholzia californica [Winkler 2009b]
- BBE; Eschscholzia californica, Citrus sinensis, Papaver somniferum [Winkler 2007, Fujii 2007, Winkler 2009a, Winkler 2008, Winkler 2009b, Gonzalez-Candelas 2010, Galanie 2015, Gandomkar 2015, Daniel 2017, Hori 2016]
- BBE-like 13; Arabidopsis thaliana [Daniel 2015]
- BBE-like 15; Arabidopsis thaliana [Daniel 2015]
- BBE-like 28; Arabidopsis thaliana [Daniel 2016]
- BBE1; Papaver somniferum [Galanie 2015]
- BBL; Nicotiana tabacum [Lewis 2015]
- berberine bridge enzyme; Eschscholzia californica, Citrus sinensis, Papaver somniferum [Winkler 2007, Fujii 2007, Winkler 2009a, Winkler 2008, Winkler 2009b, Gonzalez-Candelas 2010, Galanie 2015, Gandomkar 2015, Daniel 2017, Hori 2016]
- berberine bridge enzyme-like; Arabidopsis thaliana, Nicotiana tabacum [Daniel 2015, Lewis 2015]
- berberine bridge enzyme-like 28; Arabidopsis thaliana [Daniel 2016]
- berberine bridge-forming enzyme; Eschscholzia californica [Wallner 2012]
- flavin-dependent oxidase; Papaver somniferum [Galanie 2015]
- monolignol oxidoreductase; Arabidopsis thaliana [Daniel 2015]
- reticuline oxidase; Papaver somniferum [Galanie 2015]

References:
[Kutchan 1995] Kutchan, T.M.; Dittrich, H. Characterization and mechanism of the berberine bridge enzyme, a covalently flavinylated oxidase of benzophenanthridine alkaloid biosynthesis in plants (1995), J. Biol. Chem., 270, 24475-24481.
[Kutchan 1994] Kutchan, T.M.; Bock, A.; Dittrich, H. Heterologous expression of the plant proteins strictosidine synthase and berberine bridge enzyme in insect cell culture (1994), Phytochemistry, 35, 353-360.
[Weid 2004] Weid, M.; Ziegler, J.; Kutchan, T.M. The roles of latex and the vascular bundle in morphine biosynthesis in the opium poppy, Papaver somniferum (2004), Proc. Natl. Acad. Sci. USA, 101, 13957-13962.
[Park 2003] Park, S.U.; Yu, M.; Facchini, P.J. Modulation of berberine bridge enzyme levels in transgenic root cultures of California poppy alters the accumulation of benzophenanthridine alkaloids (2003), Plant Mol. Biol., 51, 153-164.
[Winkler 2007] Winkler, A.; Kutchan, T.M.; Macheroux, P. 6-S-cysteinylation of bi-covalently attached FAD in berberine bridge enzyme tunes the redox potential for optimal activity (2007), J. Biol. Chem., 282, 24437-24443.
[Fujii 2007] Fujii, N.; Inui, T.; Iwasa, K.; Morishige, T.; Sato, F. Knockdown of berberine bridge enzyme by RNAi accumulates (S)-reticuline and activates a silent pathway in cultured California poppy cells (2007), Transgenic Res., 16, 363-375.
[Winkler 2009a] Winkler, A.; Motz, K.; Riedl, S.; Puhl, M.; Macheroux, P.; Gruber, K. Structural and mechanistic studies reveal the functional role of bicovalent flavinylation in berberine bridge enzyme (2009), J. Biol. Chem., 284, 19993-20001.
[Winkler 2008] Winkler, A.; Lyskowski, A.; Riedl, S.; Puhl, M.; Kutchan, T.M.; Macheroux, P.; Gruber, K. A concerted mechanism for berberine bridge enzyme (2008), Nat. Chem. Biol., 4, 739-741.
[Winkler 2009b] Winkler, A.; Puhl, M.; Weber, H.; Kutchan, T.M.; Gruber, K.; Macheroux, P. Berberine bridge enzyme catalyzes the six electron oxidation of (S)-reticuline to dehydroscoulerine (2009), Phytochemistry, 70, 1092-1097.
[Gonzalez-Candelas 2010] Gonzalez-Candelas, L.; Alamar, S.; Sanchez-Torres, P.; Zacarias, L.; Marcos, J.F. A transcriptomic approach highlights induction of secondary metabolism in citrus fruit in response to Penicillium digitatum infection (2010), BMC Plant Biol., 10, 194.
[Resch 2011] Resch, V.; Schrittwieser, J.; Wallner, S.; MacHeroux, P.; Kroutil, W. Biocatalytic oxidative C-C bond formation catalysed by the berberine bridge enzyme: Optimal reaction conditions (2011), Adv. Synth. Catal., 353, 2377-2383.
[Wallner 2012] Wallner, S.; Winkler, A.; Riedl, S.; Dully, C.; Horvath, S.; Gruber, K.; Macheroux, P. Catalytic and structural role of a conserved active site histidine in berberine bridge enzyme (2012), Biochemistry, 51, 6139-6147.
[Gaweska 2012] Gaweska, H.M.; Roberts, K.M.; Fitzpatrick, P.F. Isotope effects suggest a stepwise mechanism for berberine bridge enzyme (2012), Biochemistry, 51, 7342-7347.
[Resch 2012] Resch, V.; Lechner, H.; Schrittwieser, J.H.; Wallner, S.; Gruber, K.; Macheroux, P.; Kroutil, W. Inverting the regioselectivity of the berberine bridge enzyme by employing customized fluorine-containing substrates (2012), Chemistry, 18, 13173-13179.
[Galanie 2015] Galanie, S.; Smolke, C. Optimization of yeast-based production of medicinal protoberberine alkaloids (2015), Microb. Cell Fact., 14, 144 .
[Gandomkar 2015] Gandomkar, S.; Fischereder, E.M.; Schrittwieser, J.H.; Wallner, S.; Habibi, Z.; Macheroux, P.; Kroutil, W. Enantioselective oxidative aerobic dealkylation of N-ethyl benzylisoquinolines by employing the berberine bridge enzyme (2015), Angew. Chem. Int. Ed. Engl., 54, 15051-15054 .
[Daniel 2017] Daniel, B.; Konrad, B.; Toplak, M.; Lahham, M.; Messenlehner, J.; Winkler, A.; Macheroux, P. The family of berberine bridge enzyme-like enzymes A treasure-trove of oxidative reactions (2017), Arch. Biochem. Biophys., 632, 88-103 .
[Daniel 2015] Daniel, B.; Pavkov-Keller, T.; Steiner, B.; Dordic, A.; Gutmann, A.; Nidetzky, B.; Sensen, C.W.; van der Graaff, E.; Wallner, S.; Gruber, K.; Macheroux, P. Oxidation of monolignols by members of the berberine bridge enzyme family suggests a role in plant cell wall metabolism (2015), J. Biol. Chem., 290, 18770-18781 .
[Lewis 2015] Lewis, R.S.; Lopez, H.O.; Bowen, S.W.; Andres, K.R.; Steede, W.T.; Dewey, R.E. Transgenic and mutation-based suppression of a berberine bridge enzyme-like (BBL) gene family reduces alkaloid content in field-grown tobacco (2015), PLoS ONE, 10, e0117273 .
[Daniel 2016] Daniel, B.; Wallner, S.; Steiner, B.; Oberdorfer, G.; Kumar, P.; van der Graaff, E.; Roitsch, T.; Sensen, C.W.; Gruber, K.; Macheroux, P. Structure of a berberine bridge enzyme-like enzyme with an active site specific to the plant family Brassicaceae (2016), PLoS ONE, 11, e0156892 .
[Hori 2016] Hori, K.; Okano, S.; Sato, F. Efficient microbial production of stylopine using a Pichia pastoris expression system (2016), Sci. Rep., 6, 22201 .